Pathway figure: Proposed Natural Killer (NK) Cell developmental pathway in Humans
Paper: Molecular mechanisms influencing NK cell development: implications for NK cell malignancies. Sally A Mujaj, et al. Am J Blood Res. 2011;1(1):34-45. PMC3301417, F1

Caption: Proposed Natural Killer (NK) Cell developmental pathway in Humans. In the bone marrow, HPCs differentiate to form pro-NK cells which are able to differentiate into dendritic cells (DC), T cells and NK cells. It is proposed that some of these then migrate to the lymph nodes and tonsils, where they undergo further differentiation, whilst others remain and mature in the bone marrow. As pro-NK cells differentiate they gradually lose their ability to self renew and become more restricted in lineage potential. Immature NK (iNK) cells are restricted to form mature NK (mNK) cells but are themselves not functional. iNK cells differentiate into CD56bright CD16- mNK cells in vitro; however the precursors of CD56dim CD16+ remain uncertain. Following maturation, both CD16+ and CD16- mNK cells migrate to the blood. Here they play important roles in the immune response with CD16+ mNK cells being the main mediators of cytotoxicity and ADCC, and showing modest secretion of cytokines; whilst CD16- mNK cells appear to have a more immunoregulatory role, producing copious amounts of interferon-γ(IFN-γ) and other cytokines, but showing limited cytotoxic capabilities and an inability to perform ADCC.
